Organism: Homo sapiens

Regulation collected from pathway and interaction resources:
- BTN3A1 (Butyrophilin subfamily 3 member A1) acts on [this gene product] [Cellinker; PMID 32589946]
- CD79A (B-cell antigen receptor complex-associated protein alpha chain) acts on [this gene product] [Cellinker; PMID 32589946]
- CEACAM20 (Cell adhesion molecule CEACAM20) acts on [this gene product] [Cellinker; PMID 32589946]
- FCAR (Immunoglobulin alpha Fc receptor) acts on [this gene product] [Cellinker; PMID 32589946]
- FCRL1 (Fc receptor-like protein 1) acts on [this gene product] [Cellinker; PMID 32589946]
- HHLA2 (HERV-H LTR-associating protein 2) acts on [this gene product] [Cellinker; PMID 32589946]
- KIR3DL1 (Killer cell immunoglobulin-like receptor 3DL1) acts on [this gene product] [Cellinker; PMID 32589946]
- LVRN (Aminopeptidase Q) acts on [this gene product] [Cellinker; PMID 32589946]
- NTM (Neurotrimin) acts on [this gene product] [Cellinker; PMID 32589946]
- TREM1 (Triggering receptor expressed on myeloid cells 1) acts on [this gene product] [Cellinker; PMID 32589946]
- VSIR (V-type immunoglobulin domain-containing suppressor of T-cell activation) acts on [this gene product] [Cellinker; PMID 32589946]
- AR (Androgen receptor) regulates transcription of [this gene product] [HTRIdb; PMID 20610535]

Intercellular roles and location: adhesion, cell adhesion, cell surface, intracellular, plasma membrane, plasma membrane transmembrane, transmembrane, transmembrane predicted

Target: VSIG8
Identifier: P0DPA2
Protein name: V-set and immunoglobulin domain-containing protein 8